MNXR159112: Lecithin-Cholesterol Acyltransferase, Formation of 2-Stearoylglycerophosphocholine

Reaction: Cholesterol ester (from FULLR2) + 2-Stearoylglycerophosphocholine = cholesterol + phosphatidylcholine(1+)
Not balanced or not checked.
Compounds:
- Cholesterol ester (from FULLR2) (MNXM10930; biggM:xolest2_hs), C28H45O2*, charge 0, SMILES [*]C(=O)O[C@H]1CC[C@@]2(C)C(=CC[C@H]3[C@@H]4CC[C@H]([C@H](C)CCCC(C)C)[C@@]4(C)CC[C@@H]32)C1
- 2-Stearoylglycerophosphocholine (MNXM741900; biggM:pchol2ste_hs)
- cholesterol (MNXM726122; chebi:16113), C27H46O, charge 0, SMILES CC(C)CCC[C@@H](C)[C@H]1CC[C@H]2[C@@H]3CC=C4C[C@@H](O)CC[C@]4(C)[C@H]3CC[C@]12C
- phosphatidylcholine(1+) (MNXM726687; chebi:49183), C10H19NO8P*2, charge 1, SMILES [*]C(=O)OCC(COP(=O)(O)OCC[N+](C)(C)C)OC([*])=O

The same reaction in each source database:
- BiGG LCAT22e (Lecithin-Cholesterol Acyltransferase, Formation of 2-Stearoylglycerophosphocholine): Cholesterol ester (from FULLR2) + 2-Stearoylglycerophosphocholine = Chsterol c + Phosphatidylcholine (homo sapiens)
